MNXR194833: mRNA (guanine-N(7))-methyltransferase

Reaction: S-adenosyl-L-homocysteine + (N(7)-methyl 5'-triphospho-guanosine)-adenosine + 3 H(+) = GpppA + (S)-S-adenosyl-L-methionine
Mass and charge balanced.
Compounds:
- S-adenosyl-L-homocysteine (MNXM1102167; chebi:57856), C14H20N6O5S, charge 0, SMILES NC1=NC=NC2=C1N=CN2[C@@H]1O[C@H](CSCC[C@H]([NH3+])C(=O)[O-])[C@@H](O)[C@H]1O
- (N(7)-methyl 5'-triphospho-guanosine)-adenosine (MNXM1135229; chebi:144023), C21H27N10O17P3, charge -2, SMILES C[N+]1=CN([C@@H]2O[C@H](COP(=O)([O-])OP(=O)([O-])OP(=O)([O-])OC[C@H]3O[C@@H](N4C=NC5=C(N)N=CN=C54)[C@H](O)[C@@H]3O)[C@@H](O)[C@H]2O)C2=C1C(=O)NC(N)=N2
- H(+) (MNXM1; mnx:PROTON), H, charge 1, SMILES [H+]
- GpppA (MNXM1133025; sabiorkM:31500), C20H27N10O17P3, charge 0, SMILES N=C1N=C(O)C2=C(N1)N([C@@H]1O[C@H](COP(=O)(O)OP(=O)(O)OP(=O)(O)OC[C@H]3O[C@@H](N4C=NC5=C(N)N=CN=C54)[C@H](O)[C@@H]3O)[C@@H](O)[C@H]1O)C=N2
- (S)-S-adenosyl-L-methionine (MNXM1363766; chebi:142094), C15H23N6O5S, charge 1, SMILES C[S@@+](CC[C@H]([NH3+])C(=O)[O-])C[C@H]1O[C@@H](N2C=NC3=C2N=CN=C3N)[C@H](O)[C@@H]1O
EC numbers: 2.1.1.56 (mRNA (guanine-N(7))-methyltransferase)

The same reaction in each source database:
- SABIO-RK 15375: S-Adenosyl-L-methionine + GpppA = S-Adenosyl-L-homocysteine + m7GpppA
